Benzolamide
Homo sapiens, Comparative Toxicogenomics Database, MeSH D001574

Interactions in context:
- Benzolamide binds to and results in decreased activity of CA1 protein (PMID 17826101)
- Benzolamide binds to and results in decreased activity of CA2 protein (PMID 17826101)
- Benzolamide binds to and results in decreased activity of CA3 protein (PMID 17826101)
